Vitamin A
Mus musculus, Comparative Toxicogenomics Database, MeSH D014801

Vitamin A results in decreased expression of mRNA:
- Aldh1a2, Lrat, Neurog3, Prm1, Rarb, Rxrg, Sycp3 (PMID 30944279)
- Retn (PMID 15047602)

Vitamin A results in increased expression of mRNA:
- Cyp26a1, Rara (PMID 30944279)
- Asrgl1 (PMID 27532513)
- Col1a1 (PMID 15962303)
- Hoxa1 (PMID 23696197)
- Lrat (PMID 16292751)
- Stra8 (PMID 16461896)

Vitamin A affects the expression of mRNA:
- Bmp4 (PMID 16120438)
- Hoxa3 (PMID 10992263)
- Pck1 (PMID 16317119)

Vitamin A affects the activity of protein:
- Cat, CYP4A11 (PMID 8602878)

Vitamin A results in increased expression of protein:
- Cd44 (PMID 16724877)
- Slc1a2 (PMID 17138558)

Vitamin A results in decreased expression of protein:
- Ifng, Il4 (PMID 14624943)

Vitamin A results in increased acetylation of protein:
- H3f4 (PMID 16317119)

Vitamin A results in increased expression of:
- Hoxa1 (PMID 26820057)

Vitamin A deficiency results in decreased secretion of protein:
- Rbp4 (PMID 22001960)

Vitamin A results in increased secretion of protein:
- Rbp4 (PMID 22001960)

Interactions in context:
- Vitamin A inhibits the reaction [Tetrachlorodibenzodioxin results in increased expression of AHR mRNA] (PMID 15728703)
- Dibutyl Phthalate inhibits the reaction [Vitamin A results in increased expression of ALP1 mRNA] (PMID 27532513)
- [Tetrachlorodibenzodioxin co-treated with Vitamin A] results in increased activity of AOX1 protein (PMID 16292751)
- [Tetrachlorodibenzodioxin co-treated with Vitamin A] results in increased expression of AOX1 mRNA (PMID 16292751)
- Vitamin A inhibits the reaction [Tetrachlorodibenzodioxin results in increased activity of AOX1 protein] (PMID 16292751)
- Vitamin A inhibits the reaction [Tetrachlorodibenzodioxin results in increased expression of AOX1 mRNA] (PMID 16292751)
- [Cryptoxanthins co-treated with Vitamin A] results in increased expression of COL1A1 mRNA (PMID 15962303)
- [RARA gene mutant form co-treated with Vitamin A] results in decreased expression of COL2A1 mRNA (PMID 16397886)
- RARG gene mutant form inhibits the reaction [[RARA gene mutant form co-treated with Vitamin A] results in decreased expression of COL2A1 mRNA] (PMID 16397886)
- Vitamin A inhibits the reaction [Tetrachlorodibenzodioxin results in increased activity of CYP1A1 protein] (PMID 15728703)
- Vitamin A inhibits the reaction [Tetrachlorodibenzodioxin results in increased expression of CYP1A1 mRNA] (PMID 15728703)
- CYP1B1 protein results in increased oxidation of Vitamin A (PMID 15258110)
- CYP26A1 protein affects the metabolism of Vitamin A (PMID 10557354)
- DHRS3 gene mutant form results in decreased abundance of Vitamin A (PMID 24005908)
- [Vitamin A co-treated with INHBA protein] results in increased expression of GCG mRNA (PMID 17244017)
- GRHL3 gene mutant form results in increased susceptibility to Vitamin A (PMID 6635991)
- Vitamin A affects the reaction [H3F4 protein modified form binds to PCK1 promoter] (PMID 16317119)
- 2-(4-morpholinyl)-8-phenyl-4H-1-benzopyran-4-one inhibits the reaction [Vitamin A results in increased expression of HOXA1] (PMID 26820057)
- 3,4-methylenedioxy-beta-nitrostyrene inhibits the reaction [Vitamin A results in increased expression of HOXA1] (PMID 26820057)
- 4-nonylphenol inhibits the reaction [Vitamin A results in increased expression of HOXA1 mRNA] (PMID 23696197)
- BAY 11-7085 inhibits the reaction [Vitamin A results in increased expression of HOXA1] (PMID 26820057)
- bisphenol A inhibits the reaction [Vitamin A results in increased expression of HOXA1 mRNA] (PMID 23696197)
- butylbenzyl phthalate inhibits the reaction [Vitamin A results in increased expression of HOXA1 mRNA] (PMID 27532513)
- butyl phthalyl butyl glycolate inhibits the reaction [Vitamin A results in increased expression of HOXA1 mRNA] (PMID 27532513)
- Camptothecin inhibits the reaction [Vitamin A results in increased expression of HOXA1] (PMID 26820057)
- citral inhibits the reaction [Vitamin A results in increased expression of HOXA1 mRNA] (PMID 23696197)
- diallyl phthalate inhibits the reaction [Vitamin A results in increased expression of HOXA1 mRNA] (PMID 27532513)
- Dibutyl Phthalate inhibits the reaction [Vitamin A results in increased expression of HOXA1 mRNA] (PMID 23696197, 27532513)
- dicyclohexyl phthalate inhibits the reaction [Vitamin A results in increased expression of HOXA1 mRNA] (PMID 27532513)
- Diethylstilbestrol inhibits the reaction [Vitamin A results in increased expression of HOXA1 mRNA] (PMID 23696197)
- diisobutyl phthalate inhibits the reaction [Vitamin A results in increased expression of HOXA1 mRNA] (PMID 27532513)
- di-n-pentyl phthalate inhibits the reaction [Vitamin A results in increased expression of HOXA1 mRNA] (PMID 23696197, 27532513)
- Disulfiram inhibits the reaction [Vitamin A results in increased expression of HOXA1 mRNA] (PMID 23696197)
- Genistein inhibits the reaction [Vitamin A results in increased expression of HOXA1 mRNA] (PMID 23696197)
- mono-(2-ethylhexyl)phthalate inhibits the reaction [Vitamin A results in increased expression of HOXA1 mRNA] (PMID 27532513)
- monobutyl phthalate inhibits the reaction [Vitamin A results in increased expression of HOXA1 mRNA] (PMID 27532513)
- mono-n-hexyl phthalate inhibits the reaction [Vitamin A results in increased expression of HOXA1 mRNA] (PMID 27532513)
- nitrofen inhibits the reaction [Vitamin A results in increased expression of HOXA1 mRNA] (PMID 23696197)
- N,N'-bis(dichloroacetyl)-1,8-octamethylenediamine inhibits the reaction [Vitamin A results in increased expression of HOXA1 mRNA] (PMID 23696197)
- [Vitamin A co-treated with INHBA protein] results in decreased expression of SHH mRNA (PMID 17244017)
- [Vitamin A co-treated with INHBA protein] results in increased expression of INS1 mRNA (PMID 17244017)
- [Vitamin A co-treated with INHBA protein] results in increased expression of INS2 mRNA (PMID 17244017)
- [Vitamin A co-treated with INHBA protein] results in increased expression of PDX1 mRNA (PMID 17244017)
- [Vitamin A co-treated with INHBA protein] results in increased expression of PPY mRNA (PMID 17244017)
- [Vitamin A co-treated with INHBA protein] results in increased expression of PTF1A mRNA (PMID 17244017)
- [Vitamin A co-treated with INHBA protein] results in increased expression of SOX17 mRNA (PMID 17244017)
- [Vitamin A co-treated with INHBA protein] results in increased expression of SST mRNA (PMID 17244017)
- Tetrachlorodibenzodioxin inhibits the reaction [Vitamin A results in increased expression of LRAT mRNA] (PMID 16292751)
- [Vitamin A co-treated with Tetrachlorodibenzodioxin] results in increased expression of LRAT mRNA (PMID 16292751)
- LRP2 protein results in increased uptake of and affects the abundance of Vitamin A (PMID 16251603)
- [RARA gene mutant form co-treated with Vitamin A] results in increased expression of MEIS1 mRNA (PMID 16397886)
- RARG gene mutant form inhibits the reaction [[RARA gene mutant form co-treated with Vitamin A] results in increased expression of MEIS1 mRNA] (PMID 16397886)
- [RARA gene mutant form co-treated with Vitamin A] results in increased expression of MEIS2 mRNA (PMID 16397886)
- RARG gene mutant form inhibits the reaction [[RARA gene mutant form co-treated with Vitamin A] results in increased expression of MEIS2 mRNA] (PMID 16397886)
- Vitamin A affects the reaction [NCOA1 protein binds to PCK1 promoter] (PMID 16317119)
- NPY1R protein results in increased susceptibility to Vitamin A (PMID 17400914)
- NR1I3 protein affects the reaction [2,4,5,2',4',5'-hexachlorobiphenyl results in decreased abundance of Vitamin A] (PMID 31449830)
- [Tretinoin co-treated with Alitretinoin] affects the reaction [Vitamin A affects the expression of PCK1 mRNA] (PMID 16317119)
- Vitamin A affects the reaction [PPARA protein binds to PCK1 promoter] (PMID 16713227)
- Vitamin A affects the reaction [PPARGC1A protein binds to PCK1 promoter] (PMID 16317119)
- [RARA gene mutant form co-treated with Vitamin A] results in decreased expression of SOX9 mRNA (PMID 16397886)
- RARG gene mutant form inhibits the reaction [[RARA gene mutant form co-treated with Vitamin A] results in decreased expression of SOX9 mRNA] (PMID 16397886)
- RBP1 gene mutant form results in increased abundance of Vitamin A (PMID 21670153)
- [RBP1 gene mutant form results in increased abundance of Vitamin A] which results in increased expression of RBP2 mRNA (PMID 21670153)
- Vitamin A results in decreased expression of and results in decreased secretion of RBP4 protein (PMID 22542753)
- RDH10 protein results in increased oxidation of Vitamin A (PMID 17473173)
- RDH11 protein results in increased oxidation of Vitamin A (PMID 16968212)
- RDH5 protein results in increased oxidation of Vitamin A (PMID 16968212)
- [Cryptoxanthins co-treated with Vitamin A] results in increased expression of RUNX2 mRNA (PMID 15962303)

Effects on cell and tissue processes:
- Vitamin A results in decreased apoptotic process, in Cornea, Endothelium, Cells, Cultured (PMID 16187034)
- Vitamin A deficiency results in increased cell death, in Th1 Cells (PMID 18676402)
- Vitamin A results in decreased cell population proliferation, in Cell Line (PMID 6320909)
- Vitamin A results in decreased feeding behavior (PMID 30944279)
- Vitamin A results in increased leukocyte degranulation, in Mast Cells (PMID 6450523)
- Vitamin A inhibits the reaction [nickel chloride results in increased membrane lipid catabolic process], in Kidney (PMID 9657286)
- Vitamin A inhibits the reaction [nickel chloride results in increased membrane lipid catabolic process], in Lung (PMID 9657286)
- Vitamin A promotes the reaction [nickel chloride results in increased membrane lipid catabolic process], in Liver (PMID 9657286)
- [Cadmium affects metabolic process] which results in increased abundance of Vitamin A, in Brain (PMID 34381081)
- 2-(4-morpholinyl)-8-phenyl-4H-1-benzopyran-4-one inhibits the reaction [Vitamin A results in increased positive regulation of retinoic acid receptor signaling pathway], in Embryo, Mammalian, Fibroblasts, Cell Line (PMID 26820057)
- 2,6-di-tert-butyl-4-(3-hydroxy-2,2-dimethylpropyl)phenol inhibits the reaction [Vitamin A results in increased positive regulation of retinoic acid receptor signaling pathway], in Embryo, Mammalian, Fibroblasts, Cell Line (PMID 26820057)
- 2-(7-(3,4-dimethoxyphenyl)imidazo(1,2-c)pyrimidin-5-ylamino)nicotinamide inhibits the reaction [Vitamin A results in increased positive regulation of retinoic acid receptor signaling pathway], in Embryo, Mammalian, Fibroblasts, Cell Line (PMID 26820057)
- 3,4-methylenedioxy-beta-nitrostyrene inhibits the reaction [Vitamin A results in increased positive regulation of retinoic acid receptor signaling pathway], in Embryo, Mammalian, Fibroblasts, Cell Line (PMID 26820057)
- 3-(triphenylmethylaminomethyl)pyridine inhibits the reaction [Vitamin A results in increased positive regulation of retinoic acid receptor signaling pathway], in Embryo, Mammalian, Fibroblasts, Cell Line (PMID 26820057)
- Acriflavine inhibits the reaction [Vitamin A results in increased positive regulation of retinoic acid receptor signaling pathway], in Embryo, Mammalian, Fibroblasts, Cell Line (PMID 30818834)
- Amoxapine inhibits the reaction [Vitamin A results in increased positive regulation of retinoic acid receptor signaling pathway], in Embryo, Mammalian, Fibroblasts, Cell Line (PMID 26820057)
- Amsacrine inhibits the reaction [Vitamin A results in increased positive regulation of retinoic acid receptor signaling pathway], in Embryo, Mammalian, Fibroblasts, Cell Line (PMID 26820057)
- Auranofin inhibits the reaction [Vitamin A results in increased positive regulation of retinoic acid receptor signaling pathway], in Embryo, Mammalian, Fibroblasts, Cell Line (PMID 26820057)
- Azacitidine inhibits the reaction [Vitamin A results in increased positive regulation of retinoic acid receptor signaling pathway], in Embryo, Mammalian, Fibroblasts, Cell Line (PMID 26820057)
- BAY 11-7085 inhibits the reaction [Vitamin A results in increased positive regulation of retinoic acid receptor signaling pathway], in Embryo, Mammalian, Fibroblasts, Cell Line (PMID 26820057)
- Brefeldin A inhibits the reaction [Vitamin A results in increased positive regulation of retinoic acid receptor signaling pathway], in Embryo, Mammalian, Fibroblasts, Cell Line (PMID 26820057)
- Camptothecin inhibits the reaction [Vitamin A results in increased positive regulation of retinoic acid receptor signaling pathway], in Embryo, Mammalian, Fibroblasts, Cell Line (PMID 26820057)
- citral inhibits the reaction [Vitamin A results in increased positive regulation of retinoic acid receptor signaling pathway], in Embryo, Mammalian, Fibroblasts, Cell Line (PMID 26820057)
- Desipramine inhibits the reaction [Vitamin A results in increased positive regulation of retinoic acid receptor signaling pathway], in Embryo, Mammalian, Fibroblasts, Cell Line (PMID 26820057)
- diazepinylbenzoic acid inhibits the reaction [Vitamin A results in increased positive regulation of retinoic acid receptor signaling pathway], in Embryo, Mammalian, Fibroblasts, Cell Line (PMID 26820057)
- Dichlororibofuranosylbenzimidazole inhibits the reaction [Vitamin A results in increased positive regulation of retinoic acid receptor signaling pathway], in Embryo, Mammalian, Fibroblasts, Cell Line (PMID 26820057)
- Dilazep inhibits the reaction [Vitamin A results in increased positive regulation of retinoic acid receptor signaling pathway], in Embryo, Mammalian, Fibroblasts, Cell Line (PMID 26820057)
- Emetine inhibits the reaction [Vitamin A results in increased positive regulation of retinoic acid receptor signaling pathway], in Embryo, Mammalian, Fibroblasts, Cell Line (PMID 26820057)
- fluoxastrobin inhibits the reaction [Vitamin A results in increased positive regulation of retinoic acid receptor signaling pathway], in Embryo, Mammalian, Fibroblasts, Cell Line (PMID 30818834)
- Idarubicin inhibits the reaction [Vitamin A results in increased positive regulation of retinoic acid receptor signaling pathway], in Embryo, Mammalian, Fibroblasts, Cell Line (PMID 26820057)
- kresoxim-methyl inhibits the reaction [Vitamin A results in increased positive regulation of retinoic acid receptor signaling pathway], in Embryo, Mammalian, Fibroblasts, Cell Line (PMID 30818834)
- Mifepristone inhibits the reaction [Vitamin A results in increased positive regulation of retinoic acid receptor signaling pathway], in Embryo, Mammalian, Fibroblasts, Cell Line (PMID 26820057)
- Mitoxantrone inhibits the reaction [Vitamin A results in increased positive regulation of retinoic acid receptor signaling pathway], in Embryo, Mammalian, Fibroblasts, Cell Line (PMID 26820057)
- N(2)-(2-aminocyclohexyl)-N(6)-(3-chlorophenyl)-9-ethyl-9H-purine-2,6-diamine inhibits the reaction [Vitamin A results in increased positive regulation of retinoic acid receptor signaling pathway], in Embryo, Mammalian, Fibroblasts, Cell Line (PMID 26820057)
- N-(2-(methylamino)ethyl)-5-isoquinolinesulfonamide inhibits the reaction [Vitamin A results in increased positive regulation of retinoic acid receptor signaling pathway], in Embryo, Mammalian, Fibroblasts, Cell Line (PMID 26820057)
- parthenolide inhibits the reaction [Vitamin A results in increased positive regulation of retinoic acid receptor signaling pathway], in Embryo, Mammalian, Fibroblasts, Cell Line (PMID 26820057)
- PD 166285 inhibits the reaction [Vitamin A results in increased positive regulation of retinoic acid receptor signaling pathway], in Embryo, Mammalian, Fibroblasts, Cell Line (PMID 26820057)
- picoxystrobin inhibits the reaction [Vitamin A results in increased positive regulation of retinoic acid receptor signaling pathway], in Embryo, Mammalian, Fibroblasts, Cell Line (PMID 30818834)
- Proflavine inhibits the reaction [Vitamin A results in increased positive regulation of retinoic acid receptor signaling pathway], in Embryo, Mammalian, Fibroblasts, Cell Line (PMID 30818834)
- pyrachlostrobin inhibits the reaction [Vitamin A results in increased positive regulation of retinoic acid receptor signaling pathway], in Embryo, Mammalian, Fibroblasts, Cell Line (PMID 30818834)
- Quinolines analog inhibits the reaction [Vitamin A results in increased positive regulation of retinoic acid receptor signaling pathway], in Embryo, Mammalian, Fibroblasts, Cell Line (PMID 26820057)
- Rotenone inhibits the reaction [Vitamin A results in increased positive regulation of retinoic acid receptor signaling pathway], in Embryo, Mammalian, Fibroblasts, Cell Line (PMID 30818834)
- Spironolactone inhibits the reaction [Vitamin A results in increased positive regulation of retinoic acid receptor signaling pathway], in Embryo, Mammalian, Fibroblasts, Cell Line (PMID 26820057)
- ST 1481 inhibits the reaction [Vitamin A results in increased positive regulation of retinoic acid receptor signaling pathway], in Embryo, Mammalian, Fibroblasts, Cell Line (PMID 30818834)
- stattic inhibits the reaction [Vitamin A results in increased positive regulation of retinoic acid receptor signaling pathway], in Embryo, Mammalian, Fibroblasts, Cell Line (PMID 26820057)
- Topotecan inhibits the reaction [Vitamin A results in increased positive regulation of retinoic acid receptor signaling pathway], in Embryo, Mammalian, Fibroblasts, Cell Line (PMID 26820057, 30818834)
- trifloxystrobin inhibits the reaction [Vitamin A results in increased positive regulation of retinoic acid receptor signaling pathway], in Embryo, Mammalian, Fibroblasts, Cell Line (PMID 30818834)
- Vitamin A results in increased positive regulation of retinoic acid receptor signaling pathway, in Embryo, Mammalian, Fibroblasts, Cell Line (PMID 26820057, 30818834)
- Vorinostat inhibits the reaction [Vitamin A results in increased positive regulation of retinoic acid receptor signaling pathway], in Embryo, Mammalian, Fibroblasts, Cell Line (PMID 30818834)
- [Selenium co-treated with Vitamin A co-treated with Ascorbic Acid co-treated with Vitamin E] inhibits the reaction [6-hydroxy-5-((p- sulfophenyl)azo)-2-naphthalenesulfonic acid disodium salt results in increased replication-born double-strand break repair via sister chromatid exchange], in Bone Marrow (PMID 22342611)
- [RETSAT protein results in increased reduction of Vitamin A] which results in increased response to oxidative stress, in NIH 3T3 Cells (PMID 17664141)
- Vitamin A results in decreased response to oxidative stress, in Cornea, Endothelium, Cells, Cultured (PMID 16187034)
- AHR protein affects the reaction [[Tetrachlorodibenzodioxin affects retinoid metabolic process] which results in increased abundance of Vitamin A], in Serum (PMID 33607186)
- AHR protein affects the reaction [[Tetrachlorodibenzodioxin affects retinoid metabolic process] which results in increased abundance of Vitamin A], in Kidney (PMID 33607186)
- [Tetrachlorodibenzodioxin affects retinoid metabolic process] which results in increased abundance of Vitamin A, in Kidney (PMID 33607186)
- [Tetrachlorodibenzodioxin affects retinoid metabolic process] which results in increased abundance of Vitamin A, in Serum (PMID 33607186)
- Vitamin A results in increased retinol transport, in Testis (PMID 30944279)
- [Vitamin A results in increased retinol transport] which results in increased abundance of retinol palmitate, in Testis (PMID 30944279)
- [Vitamin A results in increased retinol transport] which results in increased abundance of Vitamin A, in Testis (PMID 30944279)
- Vitamin A results in decreased spermatogenesis, in Testis (PMID 30944279)
- Vitamin A results in decreased sperm motility, in Testis (PMID 30944279)
- Vitamin A results in increased testosterone biosynthetic process, in Serum (PMID 30944279)
